A biochemical reaction

## Equation
(1S,2S,4R)-Iso-dihydrocarveol + NAD+ <=> (1S,4R)-Iso-dihydrocarvone + NADH + H+

## Compounds
- NAD+ (C00003, C21H28N7O14P2)
- NADH (C00004, C21H29N7O14P2)
- H+ (C00080, H)
- (1S,2S,4R)-Iso-dihydrocarveol (C11399, C10H18O)
- (1S,4R)-Iso-dihydrocarvone (C11401, C10H16O)

## Substrate-product pairs
- NAD+ / NADH (RC00001)
- (1S,2S,4R)-Iso-dihydrocarveol / (1S,4R)-Iso-dihydrocarvone (RC00154)

## Pathways
- Limonene degradation (map00903)

The reaction described above: menth-8-en-2-ol:NAD+ oxidoreductase
KEGG reaction R06382

## Enzymes
- dihydrocarveol dehydrogenase (EC 1.1.1.296)
